MNXR145158: 3 hydroxyacyl CoA dehydrogenase acetoacetyl CoA

Reaction: NADH (MNXM10) + acetoacetyl-CoA (MNXM1103802) = S 3 Hydroxybutyryl CoA (MNXM726352) + NAD(+) (MNXM8)
Not balanced or not checked.
Compounds:
- NADH (MNXM10; chebi:57945), C21H27N7O14P2, charge -2, SMILES NC(=O)C1=CN([C@@H]2O[C@H](COP(=O)([O-])OP(=O)([O-])OC[C@H]3O[C@@H](N4C=NC5=C4N=CN=C5N)[C@H](O)[C@@H]3O)[C@@H](O)[C@H]2O)C=CC1
- acetoacetyl-CoA (MNXM1103802; chebi:57286), C25H36N7O18P3S, charge -4, SMILES CC(=O)CC(=O)SCCNC(=O)CCNC(=O)[C@H](O)C(C)(C)COP(=O)([O-])OP(=O)([O-])OC[C@H]1O[C@@H](N2C=NC3=C2N=CN=C3N)[C@H](O)[C@@H]1OP(=O)([O-])[O-]
- S 3 Hydroxybutyryl CoA (MNXM726352; biggM:3hbycoa)
- NAD(+) (MNXM8; chebi:57540), C21H26N7O14P2, charge -1, SMILES NC(=O)C1=CC=C[N+]([C@@H]2O[C@H](COP(=O)([O-])OP(=O)([O-])OC[C@H]3O[C@@H](N4C=NC5=C4N=CN=C5N)[C@H](O)[C@@H]3O)[C@@H](O)[C@H]2O)=C1
EC numbers: 1.1.1.35 (3-hydroxyacyl-CoA dehydrogenase)

The same reaction in each source database:
- BiGG HACD1_1 (3 hydroxyacyl CoA dehydrogenase acetoacetyl CoA): Nicotinamide adenine dinucleotide + S  3 Hydroxybutyryl CoA C25H38N7O18P3S = Acetoacetyl-CoA + H+ + Nicotinamide adenine dinucleotide - reduced
